Curated chemical-gene interactions, Comparative Toxicogenomics Database
Organism: Homo sapiens

The compound results in increased expression of protein:
- BAX, TP53 (PMID 33078453)

Interactions in context:
- cylindrospermopsin results in increased expression of [ALDOA protein binds to the compound] (PMID 27494769)
- APP protein mutant form results in decreased abundance of the compound (PMID 39172838)
- PF-06840003 inhibits the reaction [APP protein mutant form results in decreased abundance of the compound] (PMID 39172838)
- MAPT protein mutant form results in decreased abundance of the compound (PMID 39172838)
- PF-06840003 inhibits the reaction [MAPT protein mutant form results in decreased abundance of the compound] (PMID 39172838)

Effects on cell and tissue processes:
- the compound inhibits the reaction [Penfluridol results in decreased cellular metabolic process], in Esophagus, Cell Line, Tumor (PMID 35530161)
- [Penfluridol affects fructose 1,6-bisphosphate metabolic process] which results in decreased abundance of the compound, in Esophagus, Cell Line, Tumor (PMID 35530161)
- [Penfluridol affects fructose 1,6-bisphosphate metabolic process] which results in decreased abundance of the compound, in Esophagus, Tumor Cells, Cultured (PMID 35530161)
- [Penfluridol results in decreased glycolytic process] which results in decreased abundance of the compound, in Esophagus, Cell Line, Tumor (PMID 35530161)
- [Penfluridol results in decreased glycolytic process] which results in decreased abundance of the compound, in Esophagus, Tumor Cells, Cultured (PMID 35530161)
- the compound results in decreased mitochondrial depolarization, in Endometrium (PMID 33078453)
- the compound results in increased positive regulation of apoptotic process, in Endometrium (PMID 33078453)
- the compound results in increased positive regulation of autophagy, in Endometrium (PMID 33078453)
- the compound results in increased positive regulation of reactive oxygen species biosynthetic process, in Endometrium (PMID 33078453)
- [Zoledronic Acid affects regulation of cellular metabolic process] which results in decreased abundance of the compound, in Kidney Tubules, Proximal, Epithelial Cells, Cell Line (PMID 28871336)
- [Camptothecin affects regulation of glycolytic process] which results in increased abundance of the compound, in HL-60 Cells (PMID 9727944)
- [Ceramides affects regulation of glycolytic process] which results in increased abundance of the compound, in HL-60 Cells (PMID 9727944)
- [chelerythrine affects regulation of glycolytic process] which results in increased abundance of the compound, in HL-60 Cells (PMID 9727944)
- [Dimethyl Sulfoxide affects regulation of glycolytic process] which results in increased abundance of the compound, in HL-60 Cells (PMID 9727944)
- [Etoposide affects regulation of glycolytic process] which results in increased abundance of the compound, in HL-60 Cells (PMID 9727944)
- [Farnesol affects regulation of glycolytic process] which results in increased abundance of the compound, in HL-60 Cells (PMID 9727944)
- [geranylgeraniol affects regulation of glycolytic process] which results in increased abundance of the compound, in HL-60 Cells (PMID 9727944)
- [miltefosine affects regulation of glycolytic process] which results in increased abundance of the compound, in HL-60 Cells (PMID 9727944)
- Niacinamide inhibits the reaction [[Camptothecin affects regulation of glycolytic process] which results in increased abundance of the compound], in HL-60 Cells (PMID 9727944)

Compound: fructose-1,6-diphosphate (MeSH C029063)
